Relations of Homo sapiens PDHA1 in Recon X, through Pathway Commons
These relations were computed from reaction records, so a cited paper may support only one of the underlying steps.

PDHA1 catalyses a step that follows the step catalysed by ACAA2 [PMID 3174635, 4721607, 7649996, 7775433, 7923814, 8241273 and 13 more]; ACAT1 [PMID 676035, 3174635, 9045657, 12372595, 16049940, 16436377 and 2 more]; ACOT2 [PMID 3174635, 9045657, 9153233, 10092594, 10578051, 10817395 and 14 more]; ACOT7 [PMID 9153233, 10092594, 10578051, 10817395, 10944470, 11013297 and 6 more]; ACSL1 [PMID 9784915, 10479480, 10675551, 11707336, 12372595, 16436377]; ACSL3 [PMID 9784915, 10479480, 10675551, 11707336, 12372595, 16436377]; ACSL4 [PMID 9784915, 10479480, 10675551, 11707336, 12372595, 16436377]; ACSL5 [PMID 9784915, 10479480, 10675551, 11707336, 12372595, 16436377]; ADH1A [PMID 12372595, 16436377]; ADH1B [PMID 12372595, 16436377]; ADH1C [PMID 12372595, 16436377]; ADH4 [PMID 12372595, 16436377]; ADH5 [PMID 12372595, 16436377]; ADH6 [PMID 12372595, 16436377]; ADH7 [PMID 12372595, 16436377]; AGXT2 [PMID 2158891, 9038835, 9783918, 12372595, 12651851, 15240345 and 3 more]; ALAS1 [PMID 1939222, 2263504, 3174635, 9045657, 12372595, 16049940 and 2 more]; ALAS2 [PMID 1939222, 2263504, 3174635, 9045657, 12372595, 16049940 and 2 more]; ALDH4A1 [PMID 454616, 2088925, 12372595, 15663181, 16436377]; BCKDHB [PMID 2699399, 7317032, 9665099, 12372595, 16436377]; CPT2 [PMID 12372595, 16436377]; CRAT [PMID 3759988, 11257506, 12372595, 16436377]; CS [PMID 3174635, 6824331, 9045657, 9792662, 9809442, 9933076 and 7 more]; ECHS1 [PMID 8188708, 11580916, 12372595, 16436377]; ENPP1 [PMID 1121274, 1679347, 3194209, 6378901, 8241273, 12372595 and 1 more].
PDHA1 catalyses a step that follows the step catalysed by ENTPD1 [PMID 7592562, 11923312, 11994049, 12372595, 13163064, 15893380 and 1 more]; ENTPD3 [PMID 7592562, 11923312, 11994049, 12372595, 13163064, 15893380 and 1 more]; ENTPD8 [PMID 7592562, 11923312, 11994049, 12372595, 13163064, 15893380 and 1 more]; ETNPPL [PMID 9038835, 9783918, 12372595, 15240345, 16436377]; GCAT [PMID 2263504, 10712613, 12372595, 16436377]; GLYAT [PMID 657530, 931988, 3174635, 3705620, 3707752, 7802672 and 7 more]; HADHB [PMID 3174635, 7649996, 7775433, 7923814, 9045657, 9469587 and 12 more]; HMGCS2 [PMID 3174635, 7893153, 9045657, 11479731, 12372595, 16049940 and 1 more]; LDHA [PMID 9927705, 12372595, 15987839, 16436377]; MCAT [PMID 3174635, 9045657, 12372595, 12882974, 16049940, 16436377]; MCCC1 [PMID 7059658, 12372595, 16436377]; MCCC2 [PMID 7059658, 12372595, 16436377]; ME1 [PMID 1993674, 12372595, 16436377]; ME2 [PMID 1993674, 7757881, 12121650, 12372595, 12651851, 12962632 and 6 more]; ME3 [PMID 1993674, 7818469, 12372595, 12651851, 14596586, 16436377 and 5 more]; NAGS [PMID 3174635, 7126172, 8898873, 9045657, 12372595, 12459178 and 4 more]; OGDH [PMID 3298976, 4074362, 7317032]; OGDHL [PMID 3298976, 4074362, 7317032]; PANK1 [PMID 1121274, 1679347, 3194209, 6378901, 8241273, 12372595 and 1 more]; PANK2 [PMID 1121274, 1679347, 3194209, 6378901, 8241273, 12372595 and 1 more]; PANK3 [PMID 1121274, 1679347, 3194209, 6378901, 8241273, 12372595 and 1 more]; PANK4 [PMID 1121274, 1679347, 3194209, 6378901, 8241273, 12372595 and 1 more]; PCBD1 [PMID 7317032, 10727395]; SCD [PMID 8076640, 9620315, 12372595, 16436377]; SCD5 [PMID 8076640, 9620315, 12372595, 16436377].
PDHA1 catalyses a step that follows the step catalysed by SCP2 [PMID 10706581, 12372595, 16436377]; SLC25A16 [PMID 3174635, 9045657, 11158296, 12372595, 14598172, 16049940 and 3 more]; SPR [PMID 1735445, 1988962, 2355017, 6361812, 7317032, 7892212 and 3 more]; SUCLA2 [PMID 3174635, 9045657, 9765290, 9765291, 10727444, 12372595 and 7 more]; SUCLG1 [PMID 3174635, 9045657, 9765290, 9765291, 10727444, 12372595 and 8 more]; SUCLG2 [PMID 3174635, 9045657, 9765290, 9765291, 10727444, 12372595 and 7 more]; TMEM91 [PMID 7317032]; TUBA8 [PMID 8188708, 11580916, 12372595, 16436377].
PDHA1 catalyses a step that precedes the step catalysed by ACAA2 [PMID 3174635, 4721607, 7649996, 7775433, 7923814, 8241273 and 13 more]; ACACB [PMID 10677481, 12372595, 16436377]; ACAT1 [PMID 676035, 3174635, 9045657, 12372595, 16049940, 16436377 and 2 more]; ADH1A [PMID 12372595, 16436377]; ADH1B [PMID 12372595, 16436377]; ADH1C [PMID 12372595, 16436377]; ADH4 [PMID 12372595, 16436377]; ADH5 [PMID 12372595, 16436377]; ADH6 [PMID 12372595, 16436377]; ADH7 [PMID 12372595, 16436377]; BCKDHB [PMID 7317032]; CRAT [PMID 3759988, 12372595, 16436377]; CS [PMID 3174635, 6824331, 9045657, 9792662, 9809442, 9933076 and 7 more]; ENPP1 [PMID 1121274, 1679347, 3194209, 6378901, 8241273, 12372595 and 1 more]; GCAT [PMID 10712613, 12372595, 16436377]; HADHB [PMID 7649996, 7775433, 7923814, 9469587, 9568246, 9819701 and 8 more]; HMGCS2 [PMID 3174635, 7893153, 9045657, 11479731, 12372595, 16049940 and 1 more]; NAGS [PMID 3174635, 7126172, 8898873, 9045657, 12372595, 12459178 and 4 more]; OGDH [PMID 3298976, 4074362, 7317032]; OGDHL [PMID 3298976, 4074362, 7317032]; PAH [PMID 7317032, 9450897, 10727395]; PANK1 [PMID 1121274, 1679347, 3194209, 6378901, 8241273, 12372595 and 1 more]; PANK2 [PMID 1121274, 1679347, 3194209, 6378901, 8241273, 12372595 and 1 more]; PANK3 [PMID 1121274, 1679347, 3194209, 6378901, 8241273, 12372595 and 1 more]; PANK4 [PMID 1121274, 1679347, 3194209, 6378901, 8241273, 12372595 and 1 more].
PDHA1 catalyses a step that precedes the step catalysed by SDS [PMID 34392, 6151837, 7696329, 11322891, 12372595, 12545200 and 2 more]; TMEM91 [PMID 7317032]; TPH1 [PMID 7317032, 10727395, 12379098]; TPH2 [PMID 7317032, 10727395, 12379098].
PDHA1 controls consumption of 5,6,7,8-tetrahydrobiopterin [PMID 7317032]; 6,7-dihydrobiopterin [PMID 7317032]; coenzyme A(4-) [PMID 3174635, 9045657, 12372595, 16049940, 16436377]; pyruvate [PMID 12372595, 12651851, 16436377, 21908116].
PDHA1 controls production of 5,6,7,8-tetrahydrobiopterin [PMID 7317032]; 6,7-dihydrobiopterin [PMID 7317032]; acetyl-CoA(4-) [PMID 3174635, 9045657, 12372595, 16049940, 16436377].
PDHA1 is in a complex with DLD [PMID 14681455, 19081061, 19240034, 24534072, 29608861]; PDHB [PMID 11752427, 11795479, 14681455, 19081061, 19240034, 24534072 and 1 more]; PDHX [PMID 14681455, 19081061, 19240034, 24534072, 29608861].